A drug group

Class:
  Anti-inflammatory
  DG01955  Corticosteroid

This drug group is Glucocorticoid.
KEGG drug group DG02068

Members:
  Methylprednisolone
  D00407  Methylprednisolone (JP19/USP/INN)  <JP/US>
  D00751  Methylprednisolone sodium succinate (JAN/USP)  <JP/US>
  D00979  Methylprednisolone acetate (JAN/USP)  <JP/US>
  D05000  Methylprednisolone hemisuccinate (USP); Methylprednisolone succinate (JP19)
  D05001  Methylprednisolone sodium phosphate (USAN)
  D05002  Methylprednisolone suleptanate (USAN/INN)
  D07203  Methylprednisolone aceponate (INN)
  Hydrocortisone
  D00088  Hydrocortisone (JP19/USP/INN)  <JP/US>
  D00165  Hydrocortisone acetate (JP19/USP)  <US>
  D00976  Hydrocortisone cypionate
  D00977  Hydrocortisone sodium phosphate (JP19/USP)  <JP>
  D00978  Hydrocortisone sodium succinate (JP19/USP)  <JP/US>
  D01442  Hydrocortisone succinate (JP19)
  D01619  Hydrocortisone butyrate (JP19/USP)  <JP/US>
  D01886  Hydrocortisone probutate (USAN); Hydrocortisone butyrate propionate (JAN)  <JP>
  D02288  Hydrocortisone valerate (USP)  <US>
  D04467  Hydrocortisone hemisuccinate (USP)
  D06876  Hydrocortisone aceponate (INN)
  D09796  Hydrocortisone caproate (JAN)
  Prednisolone
  D00472  Prednisolone (JP19/USP/INN)  <JP/US>
  D00980  Prednisolone acetate (JP19/USP/INN)  <JP/US>
  D00981  Prednisolone sodium phosphate (JP19/USP)  <US>
  D00982  Prednisolone tebutate (JAN/USP)
  D01239  Prednisolone sodium succinate (JP19/USP)  <JP>
  D01998  Prednisolone farnesylate (JAN)
  D02156  Prednisolone hemisuccinate (USP); Prednisolone succinate (JP19)
  D03301  Prednisolone valerate acetate (JAN)  <JP>
  D08412  Prednisolone pivalate
  D08413  Prednisolone sodium metazoate (USAN)
  D08414  Prednisolone 21-(sodium tetrahydrophthalate)
  D08415  Prednisolone steaglate (BAN)
  Clobetasone
  D07717  Clobetasone (INN)
  D01273  Clobetasone butyrate (JAN/USAN)  <JP>
  Flumetasone
  D04208  Flumethasone (USAN); Flumetasone (INN)
  D01464  Flumethasone pivalate (USP); Flumetasone pivalate (JAN/BAN)
  Fluocortin
  D07972  Fluocortin (INN)
  D04217  Fluocortin butyl (USAN)
  D04225  Fluperolone acetate (USAN)
  Fluorometholone
  D01367  Fluorometholone (JP19/USP/INN)  <JP/US>
  D04221  Fluorometholone acetate (USP)  <US>
  Fluprednidene
  D07201  Fluprednidene (INN)
  D07980  Fluprednidene acetate
  D03696  Desonide (USP/INN)  <US>
  Triamcinolone
  D00385  Triamcinolone (JP19/USP/INN)  <JP>
  D00983  Triamcinolone acetonide (JP19/USP)  <JP/US>
  D00984  Triamcinolone diacetate (JAN/USP)
  D00985  Triamcinolone hexacetonide (USP/INN)
  D06216  Triamcinolone acetonide sodium phosphate (USAN)
  Alclometasone
  D07116  Alclometasone (INN)
  D01820  Alclometasone dipropionate (JAN/USP)  <JP/US>
  Dexamethasone
  D00292  Dexamethasone (JP19/USP/INN)  <JP/US>
  D00975  Dexamethasone sodium phosphate (JAN/USP)  <JP/US>
  D01510  Dexamethasone metasulfobenzoate sodium (JAN)  <JP>
  D01615  Dexamethasone palmitate (JAN)  <JP>
  D01632  Dexamethasone dipropionate (USAN); Dexamethasone propionate (JAN)  <JP>
  D01948  Dexamethasone valerate (JAN)  <JP>
  D02174  Dexamethasone acetate (JAN/USP)
  D02591  Dexamethasone acefurate (USAN/INN)
  D02592  Dexamethasone beloxil (USAN)
  D07073  Dexamethasone cipecilate (JAN/INN)  <JP>
  D07796  Dexamethasone 21-acetate
  D07797  Dexamethasone isonicotinate
  D07798  Dexamethasone sodium hemisulfate
  D07799  Dexamethasone 21-tebutate
  D07800  Dexamethasone 21-valerate
  D07801  Dexamethasone phenylpropionate
  D07802  Dexamethasone phosphate
  Clocortolone
  D07719  Clocortolone (INN)
  D02287  Clocortolone pivalate (USP)  <US>
  D03541  Clocortolone acetate (USAN)
  Betamethasone
  D00244  Betamethasone (JP19/USP/INN)  <JP>
  D00972  Betamethasone sodium phosphate (JP19/USP)  <JP>
  D01357  Betamethasone valerate (JP19/USP)  <JP/US>
  D01402  Betamethasone acetate (JAN/USP)
  D01637  Betamethasone dipropionate (JP19/USP)  <JP/US>
  D02032  Betamethasone butyrate propionate (JAN)  <JP>
  D02286  Betamethasone benzoate (USP)
  D04201  Flucloronide (USAN); Fluclorolone acetonide (INN)
  D03697  Desoximetasone (USP/INN)  <US>
  D01825  Fluocinolone acetonide (JP19/USP/INN)  <JP/US>
  Fluocortolone
  D04218  Fluocortolone (USAN/INN)
  D04219  Fluocortolone caproate (USAN)
  D07973  Fluocortolone 21-pivalate
  Diflucortolone
  D03812  Diflucortolone (USAN)
  D01764  Diflucortolone valerate (JP19)  <JP>
  D03813  Diflucortolone pivalate (USAN)
  D00328  Flurandrenolide (USP); Fludroxycortide (JAN/INN)  <US>
  D00325  Fluocinonide (JP19/USP/INN)  <JP/US>
  D00246  Budesonide (JP19/USP/INN)  <JP/US>
  Diflorasone
  D07827  Diflorasone (INN)
  D01327  Diflorasone diacetate (JP19/USP)  <JP/US>
  D01387  Amcinonide (JAN/USP/INN)  <JP/US>
  D07202  Halometasone (INN)
  Mometasone
  D08227  Mometasone (INN)
  D00690  Mometasone furoate (JAN/USP)  <JP/US>
  D03325  Mometasone furoate hydrate (JAN)  <JP/US>
  Beclometasone
  D07495  Beclometasone (INN)
  D00689  Beclomethasone dipropionate (USP); Beclometasone dipropionate (JP19)  <JP/US>
  D11572  Beclomethasone dipropionate monohydrate
  Fluticasone
  D07981  Fluticasone (INN)
  D01708  Fluticasone propionate (JAN/USP)  <JP/US>
  D06315  Fluticasone furoate (JAN/USAN/INN)  <JP/US>
  D05601  Prednicarbate (USP/INN)
  D01266  Difluprednate (JAN/USAN/INN)  <JP/US>
  Halobetasol
  D08660  Ulobetasol (INN)
  D04409  Halobetasol propionate (USP)  <US>
  Clobetasol
  D07715  Clobetasol (INN)
  D01272  Clobetasol propionate (JP19/USP)  <JP/US>
  D01308  Halcinonide (JAN/USP/INN)  <US>
  Paramethasone
  D07464  Paramethasone (INN)
  D01229  Paramethasone acetate (JAN/USAN)
  Prednisone
  C07370  Prednisone
  D00473  Prednisone (USP)  <US>
  D08416  Prednisone acetate
  Cortisone
  D07749  Cortisone (INN)
  D00973  Cortisone acetate (JP19/USP)  <JP/US>
  D07230  Prednylidene (INN)
  D05729  Rimexolone (USP/INN)
  D03671  Deflazacort (USAN/INN)  <US>
  D03561  Cloprednol (USAN/INN)
  D06673  Meprednisone (USP/INN)
  D03594  Cortivazol (USAN)
  D11000  Vamorolone (USAN/INN)  <US>
  Tixocortol
  D08610  Tixocortol (INN)
  D06171  Tixocortol pivalate (USAN)
  Flunisolide
  C07005  Flunisolide
  D00324  Flunisolide (JAN/USP)  <US>
  D04214  Flunisolide acetate (USAN)
  D01703  Ciclesonide (JAN/USAN/INN)  <JP/US>
  D02289  Medrysone (USAN)
  D04244  Formocortal (USAN/INN)
  Loteprednol
  D08147  Loteprednol (INN)
  D01689  Loteprednol etabonate (JAN/USAN)  <US>
  D01434  Deprodone propionate (JAN)  <JP>
  Resocortol
  D08476  Resocortol (INN)
  D05719  Resocortol butyrate (USAN)
